Automatic matches of the figure's words to Homo sapiens gene names (unchecked): CLOCK, NPAS2, BMAL1, CRY1, RORA, MAOA, MSN
Automatic matches of the figure's words to Mus musculus gene names (unchecked): Clock, Npas2, Bmal1, Cry1, Rora, Maoa, da, Msn

Caption: The circadian molecular clock and its regulation of the VTA-NAc synapse. (A) Rhythms of the circadian molecular clock are generated through a complex series of transcriptional-translational feedback loops (TTFLs). In the mammalian core TTFL, CLOCK (or its functional paralogue NPAS2) forms a heterodimer with BMAL1, binds to E-box elements in the promoter regions of DNA, and drives the transcription of many clock-controlled genes (CCGs), including Period and Cryptochrome. Throughout the day, PERs and CRYs accumulate in the cytoplasm, dimerize, and undergo phosphorylation. Into the night, PER:CRY dimers shuttle back into the nucleus and inhibit their own transcription through repressing CLOCK/NPAS2:BMAL1 activity, thus completing the core TTFL which cycles approximately every 24 h. Among its CCGs, CLOCK/NPAS2:BMAL1 also regulates the expression of the nuclear receptors RORα and Rev-erbα which form an ancillary TTFL of the molecular clock. RORα and REV-ERBα compete at Rev-erb/Ror response elements (RREs) in the promoter regions of Bmal1, Npas2, and Cry1 to regulate their transcription, where RORα promotes expression and REV-ERBα represses. Along with others, this ancillary TTFL works to sustain, stabilize, and reinforce the core TTFL and rhythmic output as a whole, altogether temporally controlling nearly all aspects of cellular physiology. Arrows and (+) indicate promotion of expression, while bars and (−) indicate repression of expression. (B) The ventral tegmental area (VTA) and nucleus accumbens (NAc) circuit is the key reward pathway of the brain. Rewarding stimuli primarily stimulate dopamine (DA) neurons in the VTA to release DA into the NAc, driving medium spiny neuron (MSN) activity and subsequent reward-seeking behaviors. The circadian molecular clock has been shown to regulate nearly all components of DA synaptic transmission, with synthesis, uptake, and degradation all showing circadian variation in expression or activity. This includes the synthesis enzyme tyrosine hydroxylase (TH), the DA receptors (D1R, D2R, and D3R), DA release itself, the dopamine reuptake transporter (DAT), and the dopamine degradation enzyme monoamine oxidase A (MAOA). Overall rhythms in activity, molecular clock genes, and transcriptome wide rhythms have been detected in the VTA and NAc, with peaks aligning in the active phase (dark phase in nocturnal rodents). Robust rhythms have been detected in NAc astrocytes, as well as rhythms in GABA, glutamate, and glutamate receptors (GLUR) in the NAc. Red clocks indicate observed rhythms in expression or activity. Green dots are DA molecules. Vesicular monoamine transporter 2 (VMAT2) loads dopamine into the vesicles prior to synaptic release. Graphs illustrate representative wave form of overall VTA (green) or NAc (red) rhythmicity in nocturnal rodents, with yellow bar indicating light phase and purple bar indicating dark phase. Figure created with BioRender.com.
Paper: The Ventral Tegmental Area and Nucleus Accumbens as Circadian Oscillators: Implications for Drug Abuse and Substance Use Disorders. Darius D. Becker-Krail, et al. Front Physiol. 2022;13:886704. PMC9094703, F1
Pathway figure: Ventral Tegmental Area and Nucleus Accumbens as Circadian Oscillators: Implications for Drug Abuse and Substance Use Disorders
